16alpha-Hydroxyestrone (cpd03145) in ModelSEED biochemistry

formula C18H22O3, charge 0, mass 286.0; SMILES C[C@]12CC[C@@H]3c4ccc(O)cc4CC[C@H]3[C@@H]1C[C@@H](O)C2=O; InChIKey WPOCIZJTELRQMF-QFXBJFAPSA-N

Synonyms: 16 alpha OHE; 16alpha-OHE; 16alpha-OHE1; 3,16alpha-Dihydroxyestra-1,3,5(10)-trien-17-one; 3,16alpha-dihydroxy-1,3,5(10)-estratrien-17-one; 3,16alpha-dihydroxyestra-1,3,5(10)-trien-17-one; estra-1,3,5(10)-triene-3,16alpha-diol-17-one

KEGG C05300; ChEBI 776

Formed in:
- NADPH + O2 + H+ + Estrone => H2O + NADP + 16alpha-Hydroxyestrone (rxn01696, EC 1.14.14.1)
- NAD + Estriol <=> NADH + H+ + 16alpha-Hydroxyestrone (rxn03200, EC 1.1.1.62)
- NADP + Estriol <=> NADPH + H+ + 16alpha-Hydroxyestrone (rxn03201, EC 1.1.1.62)
- O2 + Estrone + reduced [NADPH--hemoprotein reductase] <=> H2O + H+ + 16alpha-Hydroxyestrone + oxidized [NADPH--hemoprotein reductase] (rxn52419)
Consumed in:
- UDPglucuronate + 16alpha-Hydroxyestrone => UDP + H+ + 16alpha-hydroxyestrone 3-O-(beta-D-glucuronate) (rxn53314)
- UDPglucuronate + 16alpha-Hydroxyestrone <=> UDP + H+ + 16alpha-hydroxyestrone 16-O-(beta-D-glucuronate) (rxn53315)